Thiamine Pyrophosphate
Homo sapiens, Comparative Toxicogenomics Database, MeSH D013835

Effects on cell and tissue processes:
- [Deferoxamine affects thiamine pyrophosphate transmembrane transport] which results in decreased import of Thiamine Pyrophosphate, in Colon, Epithelial Cells, Cell Line (PMID 34998824)
- HIF1A protein affects the reaction [[Oxygen deficiency affects thiamine pyrophosphate transmembrane transport] which results in decreased import of Thiamine Pyrophosphate], in Colon, Epithelial Cells, Cell Line (PMID 34998824)
- [Oxygen deficiency affects thiamine pyrophosphate transmembrane transport] which results in decreased import of Thiamine Pyrophosphate, in Colon, Epithelial Cells, Cell Line (PMID 34998824)
- [Oxygen deficiency affects thiamine pyrophosphate transmembrane transport] which results in decreased import of Thiamine Pyrophosphate, in Colon, Cells, Cultured (PMID 34998824)
